ZNF358: pathway-derived functional interactions
Reactome functional interaction network. Organism: Homo sapiens.

- ZNF358 is acted on by [expression control] NFE2, USF2.